Pathway: pentose phosphate pathway
Organism: Anaeromyxobacter sp. (strain Fw109-5)

Class: Carbohydrate degradation

Sub-pathway: D-glyceraldehyde 3-phosphate and beta-D-fructose 6-phosphate from D-ribose 5-phosphate and D-xylulose 5-phosphate (non-oxidative stage)
Step 2 of 3: Transaldolase, gene tal (Anae109_0364), UniProt A7H783, EC 2.2.1.2
  D-sedoheptulose 7-phosphate + D-glyceraldehyde 3-phosphate = D-erythrose 4-phosphate + beta-D-fructose 6-phosphate [RHEA:17053]
  Location: Cytoplasm
  Evidence for the pathway: by sequence model
